Organism: Homo sapiens
Assembly: Heterotetramer

Components:
RBX1 (E3 ubiquitin-protein ligase RBX1, UniProt P62877), 1 copy
SKP1 (S-phase kinase-associated protein 1, UniProt P63208), 1 copy
CUL1 (Cullin-1, UniProt Q13616), 1 copy
FBXW5 (F-box/WD repeat-containing protein 5, UniProt Q969U6), 1 copy

EC: 2.3.2.27
PDB structures: 1LDJ
Evidence: biological system reconstruction evidence based on inference from background scientific knowledge used in manual assertion (ECO:0005547)
References: PMID 21725316, PMID 15520277, PMID 34445249, PMID 35414786, PMID 34368969

Complex: SCF E3 ubiquitin ligase complex, FBXW5 variant
Complex Portal accession: CPX-7762
Also called: SCF E3 ubiquitin ligase complex, FBXW5 variant; SCF-FBXW5 complex; CRL1-FBXW5 complex

E3 ubiquitin ligase which catalyzes the transfer of ubiquitin from an E2 enzyme to a substrate bound to a substrate receptor by promoting the formation of an isopeptide bond between the Ub carboxy-terminus and specific lysine side chains on the substrate. SCF-FBXW5 target proteins include the actin remodeller EPS8 (Q12929), the centrosomal scaffold protein SAS6 (Q6UVJ0) thus restricting centrosome re-duplication, the COPII component SEC23B (Q15437) and apoptosis signal‐regulating kinase,MAP3K5 (Q99683). The complex targets KIF2C (Q99661) for proteasomal degradation predominantly during G2 suggesting a role in the regulation of ciliogenesis.

Properties: The cullin protein (CUL1) acts as an assembly factor that provides a scaffold for assembly of a RING box-domain protein (RBX1), the adaptor protein (SKP1) and a substrate receptor. CUL1 consists of an N-terminal helical region that adopts a long stalk-like structure and binds the SKP1-F box protein, and a C-terminal globular domain that binds RBX1. CUL1 binds the SKP1-F box protein complex through the N-terminal portion of its first cullin repeat interacting with both SKP1 and the F-box motif

Gene Ontology: cilium assembly (GO:0060271); centrosome duplication (GO:0051298); SCF ubiquitin ligase complex (GO:0019005); SCF-dependent proteasomal ubiquitin-dependent protein catabolic process (GO:0031146); ubiquitin binding (GO:0043130); ubiquitin protein ligase activity (GO:0061630)